Compound: Europine
KEGG compound C10301
Also called: 9-Lasiocarpylheliotridine

## Properties
* Formula: C16H27NO6
* Exact mass: 329.1838
* Mol weight: 329.39

## Classification
* Phytochemical compounds > Alkaloids > Alkaloids derived from ornithine > Pyrrolizidine alkaloids

## Cross-references
* CAS: 570-19-4
* PubChem: 12487
* ChEBI: 4943
* KNApSAcK: C00002086
* NIKKAJI: J20.682B
